EC 3.4.11.5: prolyl aminopeptidase

Reaction catalysed:
- Release of N-terminal proline from a peptide
Other names: cytosol aminopeptidase V; proline aminopeptidase; proline iminopeptidase; Pro-X aminopeptidase
Comments:
- Present in the cytosol of mammalian and microbial cells.
- In contrast to the mammalian form, the bacterial form of the enzyme hydrolyzes both polyproline and prolyl-2-naphthylamide.
- The mammalian enzyme, which is not specific for prolyl bonds, is possibly identical with EC 3.4.11.1.
- Belongs to peptidase family S33.
- Formerly EC 3.4.1.4.
Class: Hydrolases (EC 3.-.-.-) > Acting on peptide bonds (peptidases) (EC 3.4.-.-) > Aminopeptidases (EC 3.4.11.-)
Cofactors recorded on its proteins: Mn(2+) (14), Zn(2+) (9), Mg(2+) (2)
Pathways recorded on its proteins:
- Secondary metabolite biosynthesis (1)

Swiss-Prot proteins (53 in 47 organisms):
- Aeromonas sobria: pip (P46547)
- Arabidopsis thaliana (Mouse-ear cress): LAP1 (P30184), LAP2 (Q944P7), LAP3 (Q8RX72), PIP (P93732)
- Aspergillus aculeatus (strain ATCC 16872 / CBS 172.66 / WB 5094): aneH (A0A1L9WUM2)
- Bos taurus (Bovine): LAP3 (P00727)
- Brevibacillus brevis (strain 47 / JCM 6285 / NBRC 100599): pip (C0ZKI1)
- Chitinophaga pinensis (strain ATCC 43595 / DSM 2588 / LMG 13176 / NBRC 15968 / NCIMB 11800 / UQM 2034): Cpin_0261 (C7PDD8)
- Clostridioides difficile (strain 630) (Peptoclostridium difficile): pip (Q184M8)
- Clostridium botulinum (strain Hall / ATCC 3502 / NCTC 13319 / Type A): pip (A5I3F5)
- Dictyostelium discoideum (Social amoeba): lap (Q5V9F0)
- Elizabethkingia meningoseptica (Chryseobacterium meningosepticum): fpaP (O05420)
- Encephalitozoon cuniculi (strain GB-M1) (Microsporidian parasite): ECU10_1770i (Q8SQZ7)
- Flavobacterium johnsoniae (strain ATCC 17061 / DSM 2064 / JCM 8514 / BCRC 14874 / CCUG 350202 / NBRC 14942 / NCIMB 11054 / UW101) (Cytophaga johnsonae): fpaP (A5FIF5)
- Heyndrickxia coagulans (Weizmannia coagulans): pip (P46541)
- Homo sapiens (Human): LAP3 (P28838)
- Lacticaseibacillus rhamnosus (strain Lc 705) (Lactobacillus rhamnosus): pip (C7TMK0)
- Lactiplantibacillus plantarum (strain ATCC BAA-793 / NCIMB 8826 / WCFS1) (Lactobacillus plantarum): pip (Q890D8)
- Lactobacillus acidophilus (strain ATCC 700396 / NCK56 / N2 / NCFM): pip (Q5FMT1)
- Lactobacillus crispatus (strain ST1): pip (D5H0J3)
- Lactobacillus delbrueckii subsp. bulgaricus: pepIP (P46544)
- Lactobacillus delbrueckii subsp. bulgaricus (strain ATCC 11842 / DSM 20081 / BCRC 10696 / JCM 1002 / NBRC 13953 / NCIMB 11778 / NCTC 12712 / WDCM 00102 / Lb 14): pepIP (Q1G8L9)
- Lactobacillus delbrueckii subsp. lactis: pip (P46542)
- Lactobacillus helveticus (Lactobacillus suntoryeus): pip (P52278)
- Lactobacillus helveticus (strain DPC 4571): pip (A8YWL3)
- Leptolyngbya boryana (Plectonema boryanum): pip (O83041)
- Levilactobacillus brevis (strain ATCC 367 / BCRC 12310 / CIP 105137 / JCM 1170 / LMG 11437 / NCIMB 947 / NCTC 947) (Lactobacillus brevis): pip (Q03NE0)
- Mesocricetus auratus (Golden hamster): LAP3 (P86249)
- Mus musculus (Mouse): Lap3 (Q9CPY7)
- Mycoplasmoides genitalium (strain ATCC 33530 / DSM 19775 / NCTC 10195 / G37) (Mycoplasma genitalium): pip (P47266)
- Mycoplasmoides pneumoniae (strain ATCC 29342 / M129 / Subtype 1) (Mycoplasma pneumoniae): pip (P75092)
- Neisseria gonorrhoeae: pip (P42786)
- Neisseria meningitidis serogroup A / serotype 4A (strain DSM 15465 / Z2491): pip (Q9JUV1)
- Neisseria meningitidis serogroup B (strain ATCC BAA-335 / MC58): pip (Q9JZR6)
- Oryza sativa subsp. japonica (Rice): Os12g0434400 (Q2QSB9), Os02g0794700 (Q6K669)
- Pestalotiopsis fici (strain W106-1 / CGMCC3.15140): PfmaB (W3XA95)
- Rattus norvegicus (Rat): Lap3 (Q68FS4)
- Saccharolobus solfataricus (strain ATCC 35092 / DSM 1617 / JCM 11322 / P2) (Sulfolobus solfataricus): pip (Q97UA2)
- Serratia marcescens: pip (O32449)
- Solanum lycopersicum (Tomato) (Lycopersicon esculentum): LAPA1 (Q10712), LAPA2 (O24022), LapN (Q42876)
- Solanum tuberosum (Potato): LAP (P31427)
- Streptomyces coelicolor (strain ATCC BAA-471 / A3(2) / M145): SCO1989 (Q9S2L4)
- Sus scrofa (Pig): LAP3 (P28839)
- Thermoplasma acidophilum (strain ATCC 25905 / DSM 1728 / JCM 9062 / NBRC 15155 / AMRC-C165): pip (P96084)
- Thermoplasma volcanium (strain ATCC 51530 / DSM 4299 / JCM 9571 / NBRC 15438 / GSS1): pip (Q97A76)
- Xanthomonas citri (Xanthomonas campestris pv. citri): pip (P52279)
- Xenopus tropicalis (Western clawed frog) (Silurana tropicalis): lap3 (Q5XGB9)
- Xylella fastidiosa (strain 9a5c): pip (Q9PD69)
- Xylella fastidiosa (strain Temecula1 / ATCC 700964): pip (Q87DF8)
